Organism: Rhizobium rhizogenes (strain K84 / ATCC BAA-868) (Agrobacterium radiobacter)

Sub-pathway: glycine from L-serine
Step 1 of 1: Serine hydroxymethyltransferase, gene glyA (Arad_1752), UniProt B9JCX4, EC 2.1.2.1
  (6R)-5,10-methylene-5,6,7,8-tetrahydrofolate + glycine + H2O = (6S)-5,6,7,8-tetrahydrofolate + L-serine [RHEA:15481]
  Cofactors: pyridoxal 5'-phosphate
  Location: Cytoplasm
  Evidence for the pathway: by sequence model

Pathway: glycine biosynthesis (amino-acid biosynthesis) in Rhizobium rhizogenes (strain K84 / ATCC BAA-868) (Agrobacterium radiobacter).
